Compound: 2-Methyl-3-oxoadipate
KEGG compound C18307

Properties:
Formula: C7H10O5
Exact mass: 174.0528
Mol weight: 174.15

Reactions:
5-Methylmaleylacetate + NADH + H+ <=> 2-Methyl-3-oxoadipate + NAD+ (R09224, EC 1.3.1.32)

Pathways:
Toluene degradation (map00623)
Microbial metabolism in diverse environments (map01120)

Cross-references:
PubChem: 103061489
ChEBI: 81658
